Thiamine metabolism
Source: PANTHER, through Pathway Commons. Organism: Homo sapiens.
These relations were computed from reaction records, so a cited paper may support only one of the underlying steps.

Relations between its molecules:
- thiamine(1+) is consumed under control of TPK1 [PMID 11342111, 11342117, 11435118].
- thiamine(1+) diphosphate(3-) is consumed under control of THTPA.
- 4-amino-5-hydroxymethyl-2-methylpyrimidine is used to produce 4-amino-2-methyl-5-phosphooxymethylpyrimidine.
- thiamine(1+) is used to produce 1-[(4-amino-2-methylpyrimidin-5-yl)methyl]pyridinium, 4-amino-5-hydroxymethyl-2-methylpyrimidine, 5-(2-hydroxyethyl)-4-methylthiazole, thiamine phosphate, thiamine(1+) aldehyde; thiamine(1+) diphosphate(3-) [PMID 11342111, 11342117, 11435118].
- thiamine phosphate is used to produce thiamine(1+) diphosphate(3-).
- thiamine(1+) aldehyde is used to produce thiamine(1+) carboxylic acid.
- thiamine(1+) diphosphate(3-) is used to produce thiamine(1+) triphosphate [PMID 6311826].
- THTPA controls production of thiamine(1+) triphosphate.
- TPK1 controls production of thiamine phosphate.

Genes (2): THTPA, TPK1
Small molecules (10): 1-[(4-amino-2-methylpyrimidin-5-yl)methyl]pyridinium; 4-amino-2-methyl-5-phosphooxymethylpyrimidine; 4-amino-5-hydroxymethyl-2-methylpyrimidine; 5-(2-hydroxyethyl)-4-methylthiazole; thiamine phosphate; thiamine(1+); thiamine(1+) aldehyde; thiamine(1+) carboxylic acid; thiamine(1+) diphosphate(3-); thiamine(1+) triphosphate